One subsystem of Published model iMA945, a genome-scale metabolic model of an organism that the file does not name: 12 reactions.
The model file names no subsystems; reactions are grouped by the subsystem or pathway that their identifiers have in BiGG, VMH, KEGG or MetaCyc, so a group may be only a fragment of its pathway.

reaction | equation | compartment | EC | gene rule | PMID
D-serine dehydrogenase | nadp + ser-D ⇌ 2amsa + h + nadph | cytoplasm | - | - | -
L-serine dehydrogenase | nadp + ser-L ⇌ 2amsa + h + nadph | cytoplasm | 1.1.1.276 | - | -
glycerate kinase | atp + glyc-R → 2pg + adp + h | cytoplasm | 2.7.1.165, 2.7.1.31 | - | -
phosphoglycerate dehydrogenase | 3pg + nad → 3php + h + nadh | cytoplasm | 1.1.1.95 | - | -
phosphoserine transaminase | 3php + glu-L → akg + pser-L | cytoplasm | 2.6.1.52 | - | -
phosphoserine phosphatase (L-serine) | h2o + pser-L → pi + ser-L | cytoplasm | 3.1.3.3 | - | -
glycine hydroxymethyltransferase, reversible | ser-L + thf ⇌ gly + h2o + mlthf | cytoplasm | 2.1.2.1 | - | -
glycine C-acetyltransferase | accoa + gly ⇌ 2aobut + coa | cytoplasm | 2.3.1.29, 2.3.1.37 | - | -
L-serine deaminase | ser-L → nh4 + pyr | cytoplasm | 4.3.1.15, 4.3.1.17, 4.3.1.19 | - | -
phospho-L-serine phosphatase (periplasmic) | h2o + pser-L → pi + ser-L | periplasm | 3.1.3.3 | - | -
D-serine deaminase | ser-D → nh4 + pyr | cytoplasm | 4.3.1.18 | - | -
L-threonine dehydrogenase | nad + thr-L → 2aobut + h + nadh | cytoplasm | 1.1.1.103 | - | -

Subsystem: Glycine and Serine Metabolism